Tiagabine
Gallus gallus, Comparative Toxicogenomics Database, MeSH D000078308

Tiagabine results in increased expression of mRNA:
- ALAS1 (PMID 9222176)
